microRNA: hsa-miR-519c-3p
Species: Homo sapiens
Database: DIANA-TarBase

Experimentally supported targets (46):
- UBE3A (ubiquitin protein ligase E3A)
- SHOC2 (SHOC2 leucine rich repeat scaffold protein)
- HIRA (histone cell cycle regulator)
- RASD1 (ras related dexamethasone induced 1)
- ZNF19 (zinc finger protein 19)
- IFNLR1 (interferon lambda receptor 1)
- SUGP2 (SURP and G-patch domain containing 2)
- ARX (aristaless related homeobox)
- MYBL1 (MYB proto-oncogene like 1)
- ZBTB4 (zinc finger and BTB domain containing 4)
- TLN1 (talin 1)
- MED17 (mediator complex subunit 17)
- PTPN4 (protein tyrosine phosphatase non-receptor type 4)
- PHETA2 (PH domain containing endocytic trafficking adaptor 2)
- DYNC1H1 (dynein cytoplasmic 1 heavy chain 1)
- LONRF2 (LON peptidase N-terminal domain and ring finger 2)
- ARL1 (ARF like GTPase 1)
- ZNF514 (zinc finger protein 514)
- KDM6B (lysine demethylase 6B)
- HSPA8 (heat shock protein family A (Hsp70) member 8)
- KLF10 (KLF transcription factor 10)
- FARP2 (FERM, ARH/RhoGEF and pleckstrin domain protein 2)
- ARCN1 (archain 1 coat protein complex I subunit delta)
- CACUL1 (CDK2 associated cullin domain 1)
- SFMBT1 (Scm like with four mbt domains 1)
- RUFY2 (RUN and FYVE domain containing 2)
- FEM1C (fem-1 homolog C)
- CLIP4 (CAP-Gly domain containing linker protein family member 4)
- PFN2 (profilin 2)
- RAVER2 (ribonucleoprotein, PTB binding 2)
- SNX5 (sorting nexin 5)
- DNAJA1 (DnaJ heat shock protein family (Hsp40) member A1)
- AIDA (axin interactor, dorsalization associated)
- MAP1B (microtubule associated protein 1B)
- PLS1 (plastin 1)
- AP2S1 (adaptor related protein complex 2 subunit sigma 1)
- KDM5B (lysine demethylase 5B)
- CAMK2N1 (calcium/calmodulin dependent protein kinase II inhibitor 1)
- ZXDB (zinc finger X-linked duplicated B)
- PTEN (phosphatase and tensin homolog)
- CSNK1A1 (casein kinase 1 alpha 1)
- PPP4R3B (protein phosphatase 4 regulatory subunit 3B)
- APC (APC regulator of Wnt signaling pathway)
- ENPP5 (ectonucleotide pyrophosphatase/phosphodiesterase family member 5)
- M6PR (mannose-6-phosphate receptor, cation dependent)
- TNRC6B (trinucleotide repeat containing adaptor 6B)
